A KEGG ortholog group

[Functional classification]
- KEGG Orthology (KO) > Not Included in Pathway or Brite > Unclassified: metabolism > Enzymes with EC numbers
- Enzymes > 2. Transferases > 2.7  Transferring phosphorus-containing groups > 2.7.9  Phosphotransferases with paired acceptors > 2.7.9.5  this ortholog

Name of this ortholog: phosphoglucan, water dikinase
KEGG ortholog K15535
Symbol: PWD
EC: 2.7.9.5

[Genes in model organisms]
- Arabidopsis thaliana (thale cress): PWD
- Oryza sativa japonica (Japanese rice): GWD3

[Cross-references]
- GO: 0051752

[References]
- Kotting O et al. Identification of a novel enzyme required for starch metabolism in Arabidopsis leaves. The phosphoglucan, water dikinase. Plant Physiol 137:242-52 (2005) doi:10.1104/pp.104.055954
